MNXR191202: Xylotriose ABC transport

Reaction: Xylotriose (MNXM1106798) [side 1] + H(+) (MNXM1) [side 1] + ADP (MNXM40333) [side 1] + phosphate (MNXM9) [side 1] = Xylotriose (MNXM1106798) [side 2] + ATP (MNXM3) [side 1] + H2O (WATER) [side 1]
Mass and charge balanced. Transport between compartments.
Compounds:
- Xylotriose (MNXM1106798; biggM:xyl3)
- H(+) (MNXM1; mnx:PROTON), H, charge 1, SMILES [H+]
- ADP (MNXM40333; chebi:456216), C10H12N5O10P2, charge -3, SMILES NC1=NC=NC2=C1N=CN2[C@@H]1O[C@H](COP(=O)([O-])OP(=O)([O-])[O-])[C@@H](O)[C@H]1O
- phosphate (MNXM9; chebi:43474), HO4P, charge -2, SMILES [H]OP(=O)([O-])[O-]
- ATP (MNXM3; chebi:30616), C10H12N5O13P3, charge -4, SMILES NC1=NC=NC2=C1N=CN2[C@@H]1O[C@H](COP(=O)([O-])OP(=O)([O-])OP(=O)([O-])[O-])[C@@H](O)[C@H]1O
- H2O (WATER; mnx:WATER), H2O, charge 0, SMILES [H]O[H]

The same reaction in each source database:
- BiGG XYL3abc (Xylotriose ABC transport): ADP C10H12N5O10P2 [cytosol] + H+ [cytosol] + Phosphate [cytosol] + Xylotriose [cytosol] = ATP C10H12N5O13P3 [cytosol] + H2O H2O [cytosol] + Xylotriose [extracellular]
